# Asthma with nasal polyps and aspirin intolerance
KEGG disease H01191
Category: Immune system disease

Asthma is a phenotypically heterogeneous disorder with many etiologic factors and clinical characteristics. In some patients with asthma, aspirin and all nonsteroidal anti-inflammatory drugs (NSAIDs) trigger asthmatic attacks. This clinical syndrome is characterized by eosinophilic inflammation of nasal and bronchial tissue, often associated with nasal polyps. It has been reported that genetic variations in TBX21 are associated with susceptibility to asthma with nasal polyps and aspirin intolerance.

[Genes]
- TBX21 (T-box transcription factor 21)
- PTGER2 (prostaglandin E receptor 2)

[Networks]
- Efferocytosis (nt06535)

[Classification]
- Human diseases in ICD-11 classification > 12 Diseases of the respiratory system > Certain lower respiratory tract diseases > CA23  Asthma
- Pathway-based classification of diseases > Cellular process > nt06535  Efferocytosis

[Cross-references]
- ICD-11: CA23.20
- MeSH: C565935
- OMIM: 208550

[References]
- Akahoshi M et al. Functional promoter polymorphism in the TBX21 gene associated with aspirin-induced asthma. Hum Genet 117:16-26 (2005) doi:10.1007/s00439-005-1285-0
- Schaper C et al. Anti-inflammatory properties of montelukast, a leukotriene receptor antagonist in patients with asthma and nasal polyposis. J Investig Allergol Clin Immunol 21:51-8 (2011)
- Jinnai N et al. Polymorphisms in the prostaglandin E2 receptor subtype 2 gene confer susceptibility to aspirin-intolerant asthma: a candidate gene approach. Hum Mol Genet 13:3203-17 (2004) doi:10.1093/hmg/ddh332
